AndI, Short-chain dehydrogenase (MITE MITE0000358; uniprot A0A097ZPE8, genpept BAP81863.1)

Organism: Aspergillus stellatus
Cluster: anditomin (MIBiG BGC0002612)
Cofactors: NADP

Reaction 1: reduction. Reduction of meroterpenoid intermediate in the anditomin biosynthetic pathway.
  CC1(C)OC(=O)C=C[C@@]2(C)C1CC[C@@]13C[C@@]4(C)C(=O)[C@H]5C(=O)OC[C@]51[C@@](C)(CC23)C4=O => CC1(C)OC(=O)C=C[C@@]2(C)C1CC[C@]13C[C@]4(C)C(=O)[C@](C)(CC21)[C@]31COC(=O)[C@@H]1[C@H]4O (Conversion of andilesin D to yield andilesin A.) [intermediate]
  reaction SMARTS: [#6@@]123/[#6]/[#6@@]4(-[#6])-[#6](=[#8])-[#6@@]5\[#6](=[#8])-[#8]-[#6]\[#6@@]-1-5-[#6@](\[#6])(-[#6]-4=[#8])-[#6]-[#6]-2-[#6@]1(/[#6])-[#6](-[#6@@](-[#8]-[#6](=[#8])-[#6]=[#6]-1)(\[#6])/[#6])-[#6]-[#6]-3>>[#6@@]123/[#6]/[#6@@]4(-[#6])-[#6@](\[#8])-[#6@@]5\[#6](=[#8])-[#8]-[#6]\[#6@@]-1-5-[#6@](\[#6])(-[#6]-4=[#8])-[#6]-[#6]-2-[#6@]1(/[#6])-[#6](-[#6@@](-[#8]-[#6](=[#8])-[#6]=[#6]-1)(\[#6])/[#6])-[#6]-[#6]-3
  EC 1.1.1
  evidence: Heterologous expression; doi:10.1021/ja508127q

References: doi:10.1021/ja508127q